Pathway figure: The gut microbiota in health and MS
Paper: Gut Microbiota in Multiple Sclerosis and Experimental Autoimmune Encephalomyelitis: Current Applications and Future Perspectives. Fengna Chu, et al. Mediators Inflamm. 2018;2018:8168717. PMC5902007, F1
Candidate Homo sapiens genes, from OCR of the figure and alias matching: HLA-DRB1, CD4, FOXP3

Caption: The role of the gut microbiota in health and MS. The gut microbiota can affect the body's nervous system function in numerous ways, including the neural regulating pathway, the endocrine pathway-HPA axis, and the immunoregulating pathway (via lymphocyte, cytokines, chemokines, and antigens presenting effect of SCFAs). The normal microbiome has many functions: (1) maintenance of the motility and permeability of the gut; (2) synthesis and secretion of essential vitamins, such as vitamin B12, folate, vitamin K, nicotinic acid, biotin, riboflavin, pyridoxine, panthotenic acid, and thiamine; (3) maintenance of intestinal epithelial functions, such as absorption and secretion; and (4) local stimulation of the development of innate and adaptive immune systems via GALT secreting immune cells, cytokines, and IgAs. When the gut microbiota is in dysbiosis, several diseases may develop, such as MS. The pathology of MS includes increased BBB permeability, destruction of the myelin layer in the CNS, and inflammatory cell infiltration of perivascular tissues. The immunological changes of MS in the periphery are characterized by an increase in pro-inflammatory effector such as CD4+ T cells, monocytes, macrophages, inflammatory dendritic cells, and B cells and a decrease in CD8+ T cells and CD4+ CD25+ FoxP3+ Treg cells [, –]. Patients with MS can exhibit gut microbial dysbiosis, with increases in Methanobrevibacter Akkermansia [], Desulfovibrionaceae [], Actinobacteria, Bifidobacterium, Streptococcus [], Firmicutes, Euryarchaeota [], Ruminococcus [], Pseudomonas, Mycoplana, Haemophilus, Blautia, and Dorea [] and decreases in Butyricimonas [], Lachnospiraceae, Ruminococcaceae [], Faecalibacterium, Prevotella, Anaerostipes, Clostridia XIVa and IV Clusters [], Fusobacteria [], Bacteroidaceae [], C. perfringens type A [], Parabacteroides, and Adlercreutzia []. BBB: blood-brain barrier; CNS: central nervous system; HPA axis: hypothalamic-pituitary-adrenal axis; SCFA: short chain fatty acids; APC: antigen presenting cell; GLAT: gut-associated lymphoid tissue; FoxP3: forkhead box 3; Treg: regulatory T cells.
